Reaction: 2 CO2 (MNXM13) + H2O2 (MNXM732620) = 2 H(+) (MNXM1) + oxalate (MNXM291) + O2 (MNXM735438)
Mass and charge balanced.

The same reaction in each source database:
- KEGG: Oxalate + Oxygen <=> Hydrogen peroxide + 2 CO2
- MetaCyc: oxalate + dioxygen + 2 H+ => 2 CO2 + hydrogen peroxide
- Rhea: oxalate + O2 + 2 H(+) = H2O2 + 2 CO2
- SABIO-RK: O2 + Oxalate = 2 CO2 + H2O2
- ModelSEED: O2 + 2 H+ + Oxalate = 2 CO2 + H2O2

Names: oxalate:oxygen oxidoreductase; R00273; aero-oxalo dehydrogenase; oxalate oxidase; oxalic acid oxidase
EC numbers: 1.2.3.4 (oxalate oxidase)
Source identifiers: KEGG R00273, MetaCyc OXALATE-OXIDASE-RXN, Rhea 21880, SABIO-RK 774, ModelSEED rxn00204
MetaNetX MNXR106446
